Pathway figure: Hormonal regulation of the UPR by ABA, JA, and SA
Paper: ER stress and viral defense: Advances and future perspectives on plant unfolded protein response in pathogenesis. Binita Adhikari, et al. J Biol Chem. 2025 Apr;301(4). PMC11982459, F3
Text mining of the figure suggests these Homo sapiens genes: WNK3, NPR1, GAPDH

Caption: Hormonal regulation of the UPR by ABA, JA, and SA. This diagram illustrates how ABA, JA, and SA can directly or indirectly modulate the UPR. SA, through the NPR1 pathway, activates antiviral defense genes, including RDR1, which, alongside RDR6, degrades viral RNA. In addition, SA likely limits viral replication and movement through the glycolysis enzyme GAPDH. SA also influences ROS production in mitochondria and retrograde signaling via AOX and glutathione. ABA induces the expression of RDR1 and RDR6, linking it to antiviral silencing, and further represses the JA signaling pathway while limiting viral movement by promoting callose deposition at plasmodesmata. CPR5 plays a crucial role in balancing plant growth and ER stress response by utilizing the UPR to repress the bZIP28 and IRE1–bZIP60 pathways. ABA, abscisic acid; AOX, alternative oxidase; bZIP28, basic leucine zipper 28; bZIP60, basic leucine zipper 60; ER, endoplasmic reticulum; IRE1, inositol-requiring enzyme 1; JA, jasmonic acid; NPR1, Nonexpressor of Pathogenesis-Related 1; RDR1, RNA-dependent RNA polymerase 1; ROS, reactive oxygen species; SA, salicylic acid; UPR, unfolded protein response
